LPL (lipoprotein lipase)
Signalling relations curated in SPIKE. Organism: Homo sapiens.

- Upstream: PPARA activates (+) LPL by transcription regulation [van der Vos 2008, PMID 18391971] [Qu 2010, PMID 20813756]
- Interacts with: RPL18A (IP) [PMID 16169070]; PTPN4 (IP) [PMID 16169070]; UBE2Z (Y2H) [PMID 16169070]; COPS6 (IP) [PMID 16169070]; LUC7L2 (IP) [PMID 16169070]; LRP2 (IP) [PMID 16713569]; CEP126 (Y2H) [PMID 16169070, 17145710]; ASCC2 (IP) [PMID 16169070]